Relations of Homo sapiens PRKACB in INOH, through Pathway Commons
Pathway Commons derived these pairs by rule from the database's reactions. Any PMIDs belong to those reactions, and may not test the pair. Where INOH names a whole class, such as kinases, every member is listed, tested or not.

PRKACB changes the state of AKT1 [PMID 13678960, 15996891, 16303314]; AKT2 [PMID 13678960, 15996891, 16303314]; AKT3 [PMID 13678960, 15996891, 16303314].
PRKACB controls phosphorylation of AKT1 [PMID 15996891, 16303314]; AKT2 [PMID 15996891, 16303314]; AKT3 [PMID 15996891, 16303314]; SRC [PMID 11804588].